Neural crest tumor
Organism: Homo sapiens
Source: DisGeNet, disease

Members (7):
- ALK, HACE1, LIN28B, LMO1, MYCN, PHOX2B, TOP2A